# MAPKAPK5 (MAPK activated protein kinase 5)

Organism: Homo sapiens
Source: CollecTRI2
Regulator class: candidate transcription cofactor
Content: signed links from curated resources and from text mining of abstracts (ExTRI2); counts in brackets are statements of an increase or a decrease

Activated targets (15):
- TP53 (tumor protein p53): ExTRI2 (2 up, 0 down); PMID 17254968, 17254959
- CD80 (CD80 molecule): ExTRI2; PMID 33936034
- HIF1A (hypoxia inducible factor 1 subunit alpha): ExTRI2; PMID 33741957
- HSPB1 (heat shock protein family B (small) member 1): ExTRI2; PMID 20640477
- MAPK6 (mitogen-activated protein kinase 6): ExTRI2 (2 up, 0 down); PMID 15577943, 15538386
- NFE2L2 (NFE2 like bZIP transcription factor 2): ExTRI2; PMID 37126714
- IL4 (interleukin 4): ExTRI2; PMID 34994147
- PECAM1 (platelet and endothelial cell adhesion molecule 1): ExTRI2; PMID 31291142
- BAX (BCL2 associated X, apoptosis regulator): ExTRI2; PMID 34994147
- PNPLA2 (patatin like domain 2, triacylglycerol lipase): ExTRI2; PMID 32139423
- YAP1 (Yes1 associated transcriptional regulator): ExTRI2; PMID 31578200
- FOXO1 (forkhead box O1): ExTRI2 (2 up, 0 down); PMID 23878308, 32139423
- IRS1 (insulin receptor substrate 1): ExTRI2; PMID 34671252
- MIR34B (microRNA 34b): ExTRI2; PMID 21329882
- SERPINF1 (serpin family F member 1): ExTRI2 (2 up, 0 down); PMID 23343948

Repressed targets (23):
- MTOR (mechanistic target of rapamycin kinase): ExTRI2; PMID 21336308
- BCL2 (BCL2 apoptosis regulator): ExTRI2; PMID 34994147
- FOXO3 (forkhead box O3): ExTRI2; PMID 35141958
- IGFBP3 (insulin like growth factor binding protein 3): ExTRI2; PMID 17189908
- ITGB3 (integrin subunit beta 3): ExTRI2; PMID 31103477
- TIMP3 (TIMP metallopeptidase inhibitor 3): ExTRI2; PMID 31103477
- NPPA (natriuretic peptide A): ExTRI2; PMID 34360761
- SNAI1 (snail family transcriptional repressor 1): ExTRI2 (1 up, 1 down); PMID 32690100, 31103477
- TGFB3 (transforming growth factor beta 3): ExTRI2; PMID 31103477
- HGF (hepatocyte growth factor): ExTRI2; PMID 31103477
- TGFB1 (transforming growth factor beta 1): ExTRI2; PMID 31103477
- MYH7 (myosin heavy chain 7): ExTRI2; PMID 34360761
- SMAD7 (SMAD family member 7): ExTRI2; PMID 31103477
- THBS1 (thrombospondin 1): ExTRI2; PMID 31103477
- VEGFA (vascular endothelial growth factor A): ExTRI2 (1 up, 1 down); PMID 23343948
- MYOD1 (myogenic differentiation 1): ExTRI2; PMID 35141958
- MYC (MYC proto-oncogene, bHLH transcription factor): ExTRI2 (0 up, 2 down); PMID 21329882, 21329875
- BMP7 (bone morphogenetic protein 7): ExTRI2; PMID 31103477
- IL17A (interleukin 17A): ExTRI2; PMID 34994147
- NPPB (natriuretic peptide B): ExTRI2; PMID 34360761
- SMAD6 (SMAD family member 6): ExTRI2; PMID 31103477
- FN1 (fibronectin 1): ExTRI2; PMID 17189908
- IL13 (interleukin 13): ExTRI2; PMID 31103477

Targets with no sign in the literature, given a positive sign by the database's default rules (6):
- DNAJA3 (DnaJ heat shock protein family (Hsp40) member A3): ExTRI2; PMID 22692211
- DNAJB1 (DnaJ heat shock protein family (Hsp40) member B1): ExTRI2; PMID 24309468
- HSPB2 (heat shock protein family B (small) member 2): ExTRI2; PMID 21575178
- PARK7 (Parkinsonism associated deglycase): ExTRI2; PMID 25383140
- RHEB (Ras homolog, mTORC1 binding): ExTRI2; PMID 21336308
- TH (tyrosine hydroxylase): ExTRI2; PMID 12421349
